Pathway: polypeptide chain elongation
Organism: Endomicrobium trichonymphae

Class: Protein biosynthesis

Member: Elongation factor P, gene efp (TGRD_189), UniProt B1GZJ0
  Location: Cytoplasm
  Function: Involved in peptide bond synthesis. Stimulates efficient translation and peptide-bond synthesis on native or reconstituted 70S ribosomes in vitro. Probably functions indirectly by altering the affinity of the ribosome for aminoacyl-tRNA, thus increasing their reactivity as acceptors for peptidyl transferase.
  Evidence for the pathway: by sequence model
